L-lysine degradation IV

Organisms with evidence: Pseudomonas fluorescens, Pseudomonas putida
Source: MetaCyc
The source copy stores no step order; order and directions below are inferred from shared metabolites.

Reaction steps:
1. L-lysine + oxygen => 5-aminopentanamide + CO2 + H2O (EC 1.13.12.2; LYSINE-2-MONOOXYGENASE-RXN)
   enzyme: L-lysine monooxygenase, gene not recorded (protein L-lysine monooxygenase subunit); cofactors: FAD; inhibited by p-chloromercuribenzoate, Hg2+, K+, ammonium, Mg2+ (competitive), spermidine (competitive), Mn2+ (competitive), Na+, 6-aminohexanoate (competitive)
   enzyme: L-lysine monooxygenase [Pseudomonas fluorescens], encoded by davB
2. 5-aminopentanamide + H2O => 5-aminopentanoate + ammonium (EC 3.5.1.30; 5-AMINOPENTANAMIDASE-RXN)
   enzyme: δ-aminovaleramidase, gene not recorded; activated by Fe3+, Al3+; inhibited by Cd2+, Ca2+, Zn2+, Ba2+, Mg2+, Pb2+, p-hydroxymercuribenzoate, Cu2+, Sn2+, arsenite, Hg2+, Co2+, Fe2+
   enzyme: 5-aminopentanamidase [Pseudomonas putida], encoded by davA
3. 5-aminopentanoate + 2-oxoglutarate <=> L-glutamate + glutarate semialdehyde (EC 2.6.1.48; VAGL-RXN)
   enzyme: 5-aminovalerate transaminase, gene not recorded
   enzyme: 5-aminovalerate aminotransferase [Pseudomonas aeruginosa], encoded by davT (PA0266); cofactors: pyridoxal 5'-phosphate
   enzyme: 5-aminovalerate transaminase [Escherichia coli], encoded by gabT (b2662); cofactors: pyridoxal 5'-phosphate; located in cytosol
   enzyme: 5-aminovalerate aminotransferase [Escherichia coli], encoded by puuE (b1302); cofactors: pyridoxal 5'-phosphate; located in cytosol
   enzyme: 5-aminovalerate transaminase [Pseudomonas putida], encoded by davT
4. glutarate semialdehyde + NADP+ + H2O => glutarate + NADPH + 2 H+ (EC 1.2.1.20; RXN-8182)
   enzyme: glutarate semialdehyde dehydrogenase, gene not recorded
   enzyme: glutarate-semialdehyde dehydrogenase [Escherichia coli], encoded by gabD (b2661), sad (b1525); located in cytosol
   enzyme: glutarate semialdehyde dehydrogenase [Pseudomonas aeruginosa], encoded by davD (PA0265)
   enzyme: glutarate-semialdehyde dehydrogenase [Pseudomonas putida], encoded by davD
5. succinyl-CoA + glutarate <=> succinate + glutaryl-CoA (EC 2.8.3.13; RXN-14724)
   enzyme: succinyl-CoA-glutarate CoA-transferase [Homo sapiens], encoded by SUGCT (Q9HAC7); located in mitochondrial lumen

Genes (9): davB, davA, davT, gabT, puuE, gabD, sad, davD, SUGCT

Identifier: PWY-5280
Synonyms: δ-aminovalerate pathway; δ-aminovaleric acid pathway
Pathway class: L-lysine Degradation
Part of: superpathway of L-lysine degradation
Expected taxonomic range: Bacteria
References: PMID 1909881, 4285660, 8234494, 5128165, 4359655, 914858, 11679348, 5019949, 4207122, 5547703, 15561717, 14257627, 15150230, 16237033

Summary:
Fluorescent pseudomonads such as Pseudomonas putida can catabolize L-lysine and other amino acids as a sole carbon and nitrogen source, giving them the ability to grow in the rhizosphere of plants where amino acids are part of the root exudates. These soil bacteria are believed to promote the growth and health of crop plants (in [PMID 16237033, 15150230, 11679348].

Pseudomonas putida can catabolize L-lysine via the 5-aminopentanoate (δ-aminovalerate) pathway to glutarate. In this pathway, L-lysine is transported into the cell by basic amino acid transport systems [PMID 5019949]. It is oxidatively decarboxylated to 5-aminopentanamide (δ:-aminovaleramide), which is then hydrolyzed to 5-aminopentanoate (δ-aminovalerate) and ammonia. The conversion of 5-aminopentanoate to glutarate involves gene products of the davDT operon (in [PMID 16237033]). Activation of glutarate to glutaryl-CoA by an as yet uncharacterized reaction(s) and further metabolism of glutaryl-CoA to carbon dioxide and acetyl-CoA have been demonstrated in Pseudomonas fluorescens (in [PMID 14257627]).

Some Pseudomonas putida strains also catabolize D-lysine via a separate, pipecolate pathway (see MetaCyc pathway lysine degradation V). This pathway involves a lysine racemase that converts L-lysine to D-lysine, which is then converted to cyclic, six-carbon intermediates [PMID 5128165] and in [PMID 15561717, 16237033, 914858]. It is also known as the α-aminoadipate (AMA) pathway, and some of the enzymes, as well as a transporter, may be encoded on the OCT plasmid [PMID 8234494] and in [PMID 16237033]. The cyclic intermediate substrates Δ1-piperideine-2-carboxylate and Δ1-piperideine-6-carboxylate exist in equilibrium with their open chain forms, α-keto-ε-aminoadipate and α-aminoadipate δ-semialdehyde (also named 2-aminoadipate-6-semialdehyde), respectively [PMID 1909881, 4285660].

L-lysine catabolism in Pseudomonas varies as to species and strain. Pseudomonas aeruginosa does not use the δ-aminovalerate pathway. It was proposed to catabolizes L-lysine via decarboxylation to cadaverine (see MetaCyc pathway lysine degradation I) (in [PMID 16237033]).
